Caption: Schematic diagram of the effects of EVP on cell cycle regulatory proteins and PDGFR signaling pathway of VSMCs.
Paper: Evening Primrose Extracts Inhibit PDGF-BB-Induced Vascular Smooth Muscle Cell Proliferation and Migration by Regulating Cell-Cycle-Related Proteins. Jin-Ho Lee, et al. Curr Issues Mol Biol. 2022 May;44(5):1928-1940. PMC9164085, F6
Pathway figure: Evening Primrose Extracts Inhibit PDGF-BB-Induced Vascular Smooth Muscle Cell Proliferation and Migration by Regulating Cell-Cycle-Related Proteins
